MNXR161647: Phospholipid: diacylglycerol acyltransferase (14:0/20:5(5Z,8Z,11Z,14Z,17Z)/18:3(6Z,9Z,12Z))

Reaction: 1,2-Diacyl-sn-glycerol(14:0/20:5(5Z,8Z,11Z,14Z,17Z)) + Phosphatidylcholine(18:0/18:3(6Z,9Z,12Z)) = 1-18:0-2-lysophosphatidylcholine + Triacylglycerol (14:0/20:5(5Z,8Z,11Z,14Z,17Z)/18:3(6Z,9Z,12Z))
Not balanced or not checked.
Compounds:
- 1,2-Diacyl-sn-glycerol(14:0/20:5(5Z,8Z,11Z,14Z,17Z)) (MNXM1091508; biggM:12dgr140205n3)
- Phosphatidylcholine(18:0/18:3(6Z,9Z,12Z)) (MNXM1093754; biggM:pc180183n6)
- 1-18:0-2-lysophosphatidylcholine (MNXM1091651; biggM:1agpc180)
- Triacylglycerol (14:0/20:5(5Z,8Z,11Z,14Z,17Z)/18:3(6Z,9Z,12Z)) (MNXM1094167; biggM:tag140205n3183n6)

The same reaction in each source database:
- BiGG PLDAGAT_MYRS_EPA_GLNA_PC_4_c (Phospholipid: diacylglycerol acyltransferase (14:0/20:5(5Z,8Z,11Z,14Z,17Z)/18:3(6Z,9Z,12Z))): 1-18:0-2-lysophosphatidylcholine + Triacylglycerol (14:0/20:5(5Z,8Z,11Z,14Z,17Z)/18:3(6Z,9Z,12Z)) = 1,2-Diacyl-sn-glycerol(14:0/20:5(5Z,8Z,11Z,14Z,17Z)) + Phosphatidylcholine(18:0/18:3(6Z,9Z,12Z))
